L-serine biosynthesis in Escherichia fergusonii (strain ATCC 35469 / DSM 13698 / CCUG 18766 / IAM 14443 / JCM 21226 / LMG 7866 / NBRC 102419 / NCTC 12128 / CDC 0568-73)

Class: Amino-acid biosynthesis

Sub-pathway: L-serine from 3-phospho-D-glycerate
Step 2 of 3: Phosphoserine aminotransferase, gene serC (EFER_1052), UniProt B7LN70, EC 2.6.1.52
  O-phospho-L-serine + 2-oxoglutarate = 3-phosphooxypyruvate + L-glutamate [RHEA:14329]
  4-(phosphooxy)-L-threonine + 2-oxoglutarate = (R)-3-hydroxy-2-oxo-4-phosphooxybutanoate + L-glutamate [RHEA:16573]
  Cofactors: pyridoxal 5'-phosphate
  Location: Cytoplasm
  Function: Catalyzes the reversible conversion of 3-phosphohydroxypyruvate to phosphoserine and of 3-hydroxy-2-oxo-4-phosphonooxybutanoate to phosphohydroxythreonine.
  Evidence for the pathway: by sequence model
